Organism: Phocaeicola vulgatus (strain ATCC 8482 / DSM 1447 / JCM 5826 / CCUG 4940 / NBRC 14291 / NCTC 11154) (Bacteroides vulgatus)

Sub-pathway: (S)-dihydroorotate from bicarbonate
Step 2 of 3: Aspartate carbamoyltransferase catalytic subunit, gene pyrB (BVU_3337), UniProt A6L5J9, EC 2.1.3.2
  carbamoyl phosphate + L-aspartate = N-carbamoyl-L-aspartate + phosphate + H(+) [RHEA:20013]
  Function: Catalyzes the condensation of carbamoyl phosphate and aspartate to form carbamoyl aspartate and inorganic phosphate, the committed step in the de novo pyrimidine nucleotide biosynthesis pathway.
  Evidence for the pathway: by sequence model

Sub-pathway: orotate from (S)-dihydroorotate (NAD(+) route)
Step 1 of 1: Dihydroorotate dehydrogenase B (NAD(+)), catalytic subunit, gene pyrD (BVU_3309), UniProt A6L5H1, EC 1.3.1.14
  (S)-dihydroorotate + NAD(+) = orotate + NADH + H(+) [RHEA:13513]
  Cofactors: FMN
  Location: Cytoplasm

Sub-pathway: UMP from orotate
Step 1 of 2: Orotate phosphoribosyltransferase, gene pyrE (BVU_0860), UniProt A6KYP1, EC 2.4.2.10
  orotidine 5'-phosphate + diphosphate = orotate + 5-phospho-alpha-D-ribose 1-diphosphate [RHEA:10380]
  Cofactors: Mg(2+)
  Evidence for the pathway: by sequence model
Step 2 of 2: Orotidine 5'-phosphate decarboxylase, gene pyrF (BVU_0095), UniProt A6KWL1, EC 4.1.1.23
  orotidine 5'-phosphate + H(+) = UMP + CO2 [RHEA:11596]
  Evidence for the pathway: by sequence model

Pathway: UMP biosynthesis via de novo pathway (pyrimidine metabolism) in Phocaeicola vulgatus (strain ATCC 8482 / DSM 1447 / JCM 5826 / CCUG 4940 / NBRC 14291 / NCTC 11154) (Bacteroides vulgatus).
